Pathway: peptidoglycan biosynthesis
Organism: Rickettsia prowazekii (strain Madrid E)

Class: Cell wall biogenesis

Member: D-alanine--D-alanine ligase, gene ddl (RP249), UniProt Q9ZDS6, EC 6.3.2.4
  2 D-alanine + ATP = D-alanyl-D-alanine + ADP + phosphate + H(+) [RHEA:11224]
  Cofactors: Mg(2+), Mn(2+)
  Location: Cytoplasm
  Function: Cell wall formation.
  Evidence for the pathway: by sequence model
Member: Phospho-N-acetylmuramoyl-pentapeptide-transferase, gene mraY (RP595), UniProt Q9ZCW0, EC 2.7.8.13
  UDP-N-acetyl-alpha-D-muramoyl-L-alanyl-gamma-D-glutamyl-meso-2,6-diaminopimeloyl-D-alanyl-D-alanine + di-trans,octa-cis-undecaprenyl phosphate = di-trans,octa-cis-undecaprenyl diphospho-N-acetyl-alpha-D-muramoyl-L-alanyl-D-glutamyl-meso-2,6-diaminopimeloyl-D-alanyl-D-alanine + UMP [RHEA:28386]
  Cofactors: Mg(2+)
  Location: Cell inner membrane; Multi-pass membrane protein
  Evidence for the pathway: by sequence model
Member: Penicillin-binding protein 1A, gene mrcA (RP807), UniProt Q9ZCE9, EC 2.4.99.28, 3.4.16.4
  [GlcNAc-(1->4)-Mur2Ac(oyl-L-Ala-gamma-D-Glu-L-Lys-D-Ala-D-Ala)](n)-di-trans,octa-cis-undecaprenyl diphosphate + beta-D-GlcNAc-(1->4)-Mur2Ac(oyl-L-Ala-gamma-D-Glu-L-Lys-D-Ala-D-Ala)-di-trans,octa-cis-undecaprenyl diphosphate = [GlcNAc-(1->4)-Mur2Ac(oyl-L-Ala-gamma-D-Glu-L-Lys-D-Ala-D-Ala)](n+1)-di-trans,octa-cis-undecaprenyl diphosphate + di-trans,octa-cis-undecaprenyl diphosphate + H(+) [RHEA:23708]
  Preferential cleavage: (Ac)2-L-Lys-D-Ala-|-D-Ala. Also transpeptidation of peptidyl-alanyl moieties that are N-acyl substituents of D-alanine.
  Location: Cell inner membrane; Single-pass type II membrane protein
Member: UDP-N-acetylglucosamine 1-carboxyvinyltransferase, gene murA (RP579), UniProt Q9ZCX3, EC 2.5.1.7
  phosphoenolpyruvate + UDP-N-acetyl-alpha-D-glucosamine = UDP-N-acetyl-3-O-(1-carboxyvinyl)-alpha-D-glucosamine + phosphate [RHEA:18681]
  Location: Cytoplasm
  Evidence for the pathway: by sequence model
Member: UDP-N-acetylenolpyruvoylglucosamine reductase, gene murB (RP248), UniProt Q9ZDS7, EC 1.3.1.98
  UDP-N-acetyl-alpha-D-muramate + NADP(+) = UDP-N-acetyl-3-O-(1-carboxyvinyl)-alpha-D-glucosamine + NADPH + H(+) [RHEA:12248]
  Cofactors: FAD
  Location: Cytoplasm
Member: UDP-N-acetylmuramate--L-alanine ligase, gene murC (RP247), UniProt Q9ZDS8, EC 6.3.2.8
  UDP-N-acetyl-alpha-D-muramate + L-alanine + ATP = UDP-N-acetyl-alpha-D-muramoyl-L-alanine + ADP + phosphate + H(+) [RHEA:23372]
  Location: Cytoplasm
  Function: Cell wall formation.
  Evidence for the pathway: by sequence model
Member: UDP-N-acetylmuramoylalanine--D-glutamate ligase, gene murD (RP410), UniProt Q9ZDC2, EC 6.3.2.9
  UDP-N-acetyl-alpha-D-muramoyl-L-alanine + D-glutamate + ATP = UDP-N-acetyl-alpha-D-muramoyl-L-alanyl-D-glutamate + ADP + phosphate + H(+) [RHEA:16429]
  Location: Cytoplasm
Member: UDP-N-acetylmuramoyl-L-alanyl-D-glutamate--2,6-diaminopimelate ligase, gene murE (RP597), UniProt O05954, EC 6.3.2.13
  UDP-N-acetyl-alpha-D-muramoyl-L-alanyl-D-glutamate + meso-2,6-diaminopimelate + ATP = UDP-N-acetyl-alpha-D-muramoyl-L-alanyl-gamma-D-glutamyl-meso-2,6-diaminopimelate + ADP + phosphate + H(+) [RHEA:23676]
  Cofactors: Mg(2+)
  Location: Cytoplasm
  Evidence for the pathway: by sequence model
Member: UDP-N-acetylmuramoyl-tripeptide--D-alanyl-D-alanine ligase, gene murF (RP596), UniProt O05953, EC 6.3.2.10
  D-alanyl-D-alanine + UDP-N-acetyl-alpha-D-muramoyl-L-alanyl-gamma-D-glutamyl-meso-2,6-diaminopimelate + ATP = UDP-N-acetyl-alpha-D-muramoyl-L-alanyl-gamma-D-glutamyl-meso-2,6-diaminopimeloyl-D-alanyl-D-alanine + ADP + phosphate + H(+) [RHEA:28374]
  Location: Cytoplasm
  Evidence for the pathway: by sequence model
Member: UDP-N-acetylglucosamine--N-acetylmuramyl-(pentapeptide) pyrophosphoryl-undecaprenol N-acetylglucosamine transferase, gene murG (RP412), UniProt Q9ZDC0, EC 2.4.1.227
  di-trans,octa-cis-undecaprenyl diphospho-N-acetyl-alpha-D-muramoyl-L-alanyl-D-glutamyl-meso-2,6-diaminopimeloyl-D-alanyl-D-alanine + UDP-N-acetyl-alpha-D-glucosamine = di-trans,octa-cis-undecaprenyl diphospho-[N-acetyl-alpha-D-glucosaminyl-(1->4)]-N-acetyl-alpha-D-muramoyl-L-alanyl-D-glutamyl-meso-2,6-diaminopimeloyl-D-alanyl-D-alanine + UDP + H(+) [RHEA:31227]
  Location: Cell inner membrane; Peripheral membrane protein; Cytoplasmic side
  Function: Cell wall formation. Catalyzes the transfer of a GlcNAc subunit on undecaprenyl-pyrophosphoryl-MurNAc-pentapeptide (lipid intermediate I) to form undecaprenyl-pyrophosphoryl-MurNAc-(pentapeptide)GlcNAc (lipid intermediate II).
  Evidence for the pathway: by sequence model
Member: Probable lipid II flippase MurJ, gene murJ (RP590), UniProt Q9ZCW4
  Location: Cell inner membrane; Multi-pass membrane protein
  Function: Involved in peptidoglycan biosynthesis. Transports lipid-linked peptidoglycan precursors from the inner to the outer leaflet of the cytoplasmic membrane.
  Evidence for the pathway: by sequence model
Member: Peptidoglycan editing factor PgeF, gene pgeF (RP494), UniProt Q9ZD53, EC 3.5.-.-
  Cofactors: Cu(2+), Zn(2+)
  Location: Cytoplasm
  Function: Proofreading amidase that contributes to the maintenance of cell wall composition and integrity (By similarity). It prevents the mis-incorporation of both L-serine and glycine containing precursors into the peptidoglycan (PG) sacculi (By similarity). Acts by hydrolyzing UDP-N-acetylmuramoyl-L-serine (UDP-MurNAc-L-Ser) to release L-serine and UDP-N-acetylmuramoyl-glycine (UDP-MurNAc-Gly) to release glycine, thereby preventing the mis-incorporation of these amino acids into the PG and ensuring that only the correct PG precursor, UDP-MurNAc-L-Ala, is incorporated (By similarity).
  Evidence for the pathway: by similarity
